References for The Human Immunodeficiency Virus Type 1 (HIV-1) Fusion Peptide (HIV-FP) Family (TC 1.G.16)

Apellaniz B., Huarte N., Largo E. and Nieva JL. (2014). The three lives of viral fusion peptides. Chem Phys Lipids. 181:40-55.
Benferhat, R., S. Sanchez-Martinez, J.L. Nieva, J.P. Briand, and A.G. Hovanessian. (2008). The immunogenic CBD1 peptide corresponding to the caveolin-1 binding domain in HIV-1 envelope gp41 has the capacity to penetrate the cell membrane and bind caveolin-1. Mol Immunol 45: 1963-1975.
Chen, B. (2019). Molecular Mechanism of HIV-1 Entry. Trends Microbiol. 27: 878-891.
Klug, Y.A., E. Rotem, R. Schwarzer, and Y. Shai. (2017). Mapping out the intricate relationship of the HIV envelope protein and the membrane environment. Biochim. Biophys. Acta. Biomembr 1859: 550-560.
Liang, S., P.U. Ratnayake, C. Keinath, L. Jia, R. Wolfe, A. Ranaweera, and D.P. Weliky. (2018). Efficient Fusion at Neutral pH by Human Immunodeficiency Virus gp41 Trimers Containing the Fusion Peptide and Transmembrane Domains. Biochemistry 57: 1219-1235.
Shnaper, S., K. Sackett, S.A. Gallo, R. Blumenthal, and Y. Shai. (2004). The C- and the N-terminal regions of glycoprotein 41 ectodomain fuse membranes enriched and not enriched with cholesterol, respectively. J. Biol. Chem. 279: 18526-18534.